Relations of Homo sapiens LHCGR in Comparative Toxicogenomics Database, through Pathway Commons
Gene-to-gene relations here were derived automatically, often by joining two papers through a shared chemical. They need not mean that one gene acts on the other.

LHCGR catalyses a step that precedes the step catalysed by CGA [PMID 23071612]; CGB3 [PMID 19541795]; CGB5 [PMID 19541795]; CGB8 [PMID 19541795]; LHB [PMID 23071612].
LHCGR changes the state of ARRB2 [PMID 10811902, 25191754]; CARM1 [PMID 20360387]; CGB3 [PMID 19261682]; CGB5 [PMID 19261682]; CGB8 [PMID 19261682]; DISC1 [PMID 16293762]; ESR1 [PMID 20360387]; GLP1R [PMID 25191754]; GRK2 [PMID 25191754]; HRH2; INHBA [PMID 20074812]; PDE4B [PMID 16293762]; PRL [PMID 20074812]; PTK2 [PMID 12826277]; RAP1B [PMID 21693435]; TFF1 [PMID 20360387].
LHCGR controls production of 3',5'-cyclic AMP.
LHCGR has its expression controlled by CGA; FSHB [PMID 18535249].
LHCGR has its state changed by CGA; CXCL8 [PMID 25435355, 28238931]; HSPA1A [PMID 25435355, 31730894].
LHCGR is affected by 2,3,7,8-tetrachlorodibenzodioxine [PMID 20823264]; 3-isobutyl-1-methyl-7H-xanthine [PMID 30951242]; 8-Br-cAMP [PMID 22079614, 23583632, 30951242]; CGP 52608 [PMID 28238834]; Chorionic gonadotropin [PMID 28648634]; T-2 toxin [PMID 30951242]; aflatoxin B1 [PMID 27153756]; alpha-naphthoflavone [PMID 20823264]; amiodarone [PMID 19774075]; atrazine [PMID 23583632, 28859905]; benzo[a]pyrene [PMID 25435355, 27901495]; bisphenol A [PMID 28648634]; microcystin-LR [PMID 37342990]; mono(2-ethylhexyl) phthalate [PMID 22401849]; testosterone [PMID 18535249].
LHCGR is in a complex with CGA; CGB1; GNAS; GNB1; GNG2; MVK; RORA.